A KEGG ortholog group

## Pathways
- MAPK signaling pathway - plant (map04016)
- Plant hormone signal transduction (map04075)
- Plant-pathogen interaction (map04626)

Name of this ortholog: pathogenesis-related protein 1
KEGG ortholog K13449
Symbol: PR1

## Genes in model organisms
- Arabidopsis thaliana (thale cress): AT1G50050, AT1G50060, PRB1, PR1, PR-1-LIKE, AT3G19690, AT4G33710, AT4G33720, AT4G33730, AT5G26130
- Oryza sativa japonica (Japanese rice): 107275384, 107275413, 107275753, 107276458, 107276764, 107277170, 107277171, 107277316, 107278128, 107278129, 107281807, 4325422, 4325424, 4342310, 4342311, 4342313, 4342314, 4342315, 4342316, 4342317, 4342318, 4348237, 9268689, 9270927

## References
- Silipo A et al. The elicitation of plant innate immunity by lipooligosaccharide of Xanthomonas campestris. J Biol Chem 280:33660-8 (2005) doi:10.1074/jbc.M506254200
